Relations of Homo sapiens MIR6862-1 in Comparative Toxicogenomics Database, through Pathway Commons
This database curates links between chemicals and genes. Its gene-to-gene pairs are inferred by rule, often only because both genes are linked to the same chemical, so the cited papers may not show a direct effect.

MIR6862-1 changes the state of CASP3 [PMID 33414358]; PTK2 [PMID 33414358].
MIR6862-1 controls expression of SPHK1 [PMID 33414358].
MIR6862-1 is affected by sodium arsenite [PMID 34032870].